Drug: Volazocine (USAN)
KEGG drug D06318

Properties:
  Formula: C18H25N
  Exact mass: 255.1987
  Mol weight: 255.40

Efficacy:
  Analgesic

Cross-references:
  CAS: 15686-68-7
  PubChem: 47207975
  LigandBox: D06318
  NIKKAJI: J10.358F
